Pathway figure: Schematic representation of main ACVR1 signal transduction
Paper: ACVR1 Function in Health and Disease. José Antonio Valer, et al. Cells. 2019 Nov;8(11):1366. PMC6912516, Figure 2
Possible Homo sapiens genes, matched automatically to the figure's text: BMPR2, ACVR2A, ACVR2B, ACVR1, SMAD5, SMAD1, RHO

Caption: Schematic representation of main ACVR1 signal transduction. ACVR1 is a type I receptor that can interact with type II receptors (BMPR2, ACVR2A, ACVR2B) to form transmembrane heterotetrameric receptor complexes. These complexes can bind ligands including BMPs (e.g., BMP6/7/9) and activins (e.g., activin A/B). Type II receptors can phosphorylate (P) and activate type I receptors, which can trigger canonical SMAD1/5/8 or non-SMAD signal transduction pathways. Phosphorylated SMAD1/5/8 interacts with SMAD4 to translocate into the nucleus and regulate transcription of SMAD target genes. ACVR1 signals through SMAD1/5/8 signalling pathway upon BMP ligand binding. In the presence of wild-type ACVR1 and a high BMPRII/ACVR2A-B expression ratio, activin A could antagonise SMAD1/5/8 signalling through SMAD2/3 and a possible ACVR2A-B competition for ACVR1 or ACVR1B complex formation. In the presence of mutated ACVR1R206H, or in the presence of low BMPRII/ACVR1A-B expression ratio in some cellular models, activin A could also signal through SMAD1/5/8.
